Organism: Saccharomyces cerevisiae S288C
EC: 2.8.1.2
Location: Mitochondrion. Cytoplasm
General function: Involved in thiosulfate sulfurtransferase activity
Specific function: Thiosulfate + cyanide = sulfite + thiocyanate

## Reactions
Cyanide + Thiosulfate => Thiocyanate + Sulfite + hydron

## Pathways
Sulfur metabolism (PW002483); Sulfur metabolism (ec00920)

## Metabolites
Cyanide; Sulfite; Thiosulfate; Thiocyanate; hydron

## Gene Ontology
Function: transferase activity, transferring sulfur-containing groups; sulfurtransferase activity; thiosulfate sulfurtransferase activity; catalytic activity; transferase activity
Process: establishment of localization; transport; ion transport; anion transport; inorganic anion transport; sulfate transport

## References
PMID 9153759, PMID 9169874, PMID 17322287, PMID 14562095, PMID 14562106, PMID 18407956

Protein: Putative thiosulfate sulfurtransferase (TUM1, YOR251C, UniProt Q08686)